Therapies targeting cancer specific DNA repair defects
Exploiting DNA repair defects in colorectal cancer. Nicole M. Reilly, et al. Mol Oncol. 2019 Apr;13(4):681-700. PMC6441925, Figure 2

Therapies targeting cancer specific DNA repair defects. Current chemotherapy agents (black) used to treat mCRC. Oxaliplatin induces DNA interstrand cross‐links that are repaired by nucleotide excision repair proteins during G1 and by Fanconi anemia and HR proteins during S phase. Irinotecan (SN38) is a topoisomerase inhibitor that induces single (SSB)‐ and double‐strand breaks (DSBs) that are repaired by HR and BER proteins. 5‐Fluorouracil is an antimetabolite that can lead to DNA base pair mismatches repaired by the MMR pathway. Alternative therapies (red) that can be used in combination with current chemotherapy agents. PARPi and ATRi induce stalled replication forks and DSBs that are lethal in cells carrying mutations in HR genes, and CHKi block cell cycle arrest in the presence of replication stress. Chemosensitivity can be further induced in cells treated with genotoxic agents in combination with targeted therapies. Thiopurines induce DNA base pair mismatches that can lead to increased mutational and neoantigen burdens. Anti‐PD‐1 and CTLA‐4 immunotherapies target MMRd CRC tumors and are most effective against tumors with high neoantigen burdens.
